SDK1 (sidekick homolog 1, cell adhesion molecule (chicken))
Signalling relations curated in SPIKE. Organism: Homo sapiens.

- Interacts with: PRPF40A (IP) [PMID 15231748, 16713569]